Possible Homo sapiens genes, matched automatically to the figure's text: ATG5, MTDH, FOXO1, SND1, AGO2, DPYD, MYC, MMP9
Possible Mus musculus genes, matched automatically to the figure's text: Atg5, Mtdh, Foxo1, Snd1, Ago2, Dpyd, Myc, Tlr4, Mmp9

Caption: In the cytoplasm, AEG-1/MTDH/LYRIC has been proposed to regulate mRNA stability, loading in the polysome, and protein translation, putatively by interacting with distinct mRNA sequences (; ). Cytoplasmic AEG-1/MTDH/LYRIC also serves as a component of RISC by interacting with SND1 (; ). AEG-1/MTDH/LYRIC augments the PI3K/Akt signaling pathway to inhibit FOXO1 and FOXO3a-mediated apoptosis (; ). Protective autophagy is induced via increased activation of AMPK and ATG-5 (). In the nucleus, AEG-1/MTDH/LYRIC interacts with PLZF and releases suppression of target genes, including c-myc (). In a feedback loop, c-myc increases transcription of AEG-1/MTDH/LYRIC and suppress expression of microRNAs (). Increased AEG-1/MTDH/LYRIC expression stabilizes the p50/p65 complex of NFκB(), inducing complex translocation to the nucleus. Downstream genes, including ALDH3A1, MET, LSF, DPYD and MDR1, are up-regulated by AEG-1/MTDH/LYRIC and thus mediate chemoresistance. Dotted lines indicate pathways yet to be fully characterized.
Paper: Drug resistance mediated by AEG-1/MTDH/LYRIC. Xiangbing Meng, et al. Adv Cancer Res. ;120:135-157. PMC3967868, F1
Pathway figure: Drug resistance mediated by AEG-1/MTDH/LYRIC
